Regulon: FabR regulon
Species: Shewanella sediminis HAW-EB3
Database: RegPrecise 3
Biological process: Fatty acid biosynthesis
Effector: Unsaturated acyl-ACP; Unsaturated acyl-CoA
Regulator family: TetR
Regulator locus tag: Ssed_4339
Regulog: FabR - Shewanellaceae
Regulator type: Transcription factor
Regulation mode: repressor
Size: 11 genes in 7 operons
Method: comparative genomics reconstruction; positions are relative to the first gene's start codon

Regulated operons:
Operon lcfE
  Site: GAGGAACACCTGTACGCT at -34 (score 4.8)
  lcfE (Ssed_4459): Long-chain-fatty-acid--CoA ligase (EC 6.2.1.3)
Operon fadL
  Site: AGCGTACACGTGTACGCT at -327 (score 6.6)
  fadL (Ssed_1618): Long-chain fatty acid transport protein
Operon pfaR-pfaA-pfaB-pfaC-pfaD
  Site: AGAGTACAAGTGTAAGCT at -206 (score 5.7)
  pfaR (Ssed_3201): transcriptional regulator for synthesis of eicosapentaenoic acid, PfaR
  pfaA (Ssed_3202): omega-3 polyunsaturated fatty acid synthase subunit, PfaA
  pfaB (Ssed_3203): omega-3 polyunsaturated fatty acid synthase subunit, PfaB
  pfaC (Ssed_3204): omega-3 polyunsaturated fatty acid synthase subunit, PfaC
  pfaD (Ssed_3205): Enoyl-[acyl-carrier-protein] reductase [FMN] (EC 1.3.1.9), inferred for PFA pathway
Operon fabR
  Site: AGCGTACATCTGTACGCT at -129 (score 6.3)
  fabR (Ssed_4339): Unsaturated fatty acid biosythesis repressor FabR, TetR family
Operon fabA
  Site: AGCTTACACGTGTTCGCT at -57 (score 6.3)
  fabA (Ssed_2468): 3-hydroxydecanoyl-[acyl-carrier-protein] dehydratase (EC 4.2.1.60)
Operon hylII
  Site: AGCGTACACGTGTACGCT at -88 (score 6.6)
  hylII (Ssed_2012): COG1272: Predicted membrane protein hemolysin III homolog
Operon OLE1
  Site: AGCGTACAGATGTACGCT at -41 (score 6.3)
  OLE1 (Ssed_4340): Fatty acid desaturase (EC 1.14.19.1)
